MNXR105911: Amino Acid-Polyamine-Organocation (APC)

Reaction: L-lysine (MNXM1364268) [side 1] + L-cysteine (MNXM738068) [side 2] = L-lysine (MNXM1364268) [side 2] + L-cysteine (MNXM738068) [side 1]
Mass and charge balanced. Transport between compartments.
Compounds:
- L-lysine (MNXM1364268; chebi:32551), C6H15N2O2, charge 1, SMILES [NH3+]CCCC[C@H]([NH3+])C(=O)[O-]
- L-cysteine (MNXM738068; chebi:35235), C3H7NO2S, charge 0, SMILES [NH3+][C@@H](CS)C(=O)[O-]
EC numbers: 2.A.3.8.15

The same reaction in each source database:
- BiGG r2000 (Amino Acid-Polyamine-Organocation (APC)): L-Lysine [cytosol] + L-Cysteine [extracellular] = L-Cysteine [cytosol] + L-Lysine [extracellular]
- VMH r2000: L-cysteine [cytosol] + L-lysine [extracellular] => L-cysteine [extracellular] + L-lysine [cytosol]
